Organism: Homo sapiens
Source: miRTarBase
Content: experimentally tested microRNA to target interactions; genes are those of the organism named

Weak evidence from HITS-CLIP, PMID 19536157 (7):
BTNL3, DPYSL5, PGPEP1, RBM48, SCAND3, ZCCHC24, ZNF503

Weak evidence from HITS-CLIP, PMID 22927820 (2):
- SNX27 (sorting nexin 27)
- ZNF674 (zinc finger protein 674)

Weak evidence from HITS-CLIP, PMID 23313552 (89):
- UGGT1 (UDP-glucose glycoprotein glucosyltransferase 1)
- GLUL (glutamate-ammonia ligase)
- SIT1 (signaling threshold regulating transmembrane adaptor 1)
- WARS1 (tryptophanyl-tRNA synthetase 1)
- SLC1A5 (solute carrier family 1 member 5)
- FNIP1 (folliculin interacting protein 1)
- ZYG11A (zyg-11 family member A, cell cycle regulator)
- ZNF695 (zinc finger protein 695)
- PURB (purine rich element binding protein B)
- WSB1 (WD repeat and SOCS box containing 1)
- NUDT7 (nudix hydrolase 7)
- GOLGA3 (golgin A3)
- FNDC3B (fibronectin type III domain containing 3B)
- TTC21B (tetratricopeptide repeat domain 21B)
- INMT (indolethylamine N-methyltransferase)
- NCMAP (non-compact myelin associated protein)
- PLLP (plasmolipin)
- DTD2 (D-aminoacyl-tRNA deacylase 2)
- MSL2 (MSL complex subunit 2)
- TACO1 (translational activator of cytochrome c oxidase I)
- FUT2 (fucosyltransferase 2 (H blood group))
- DSN1 (DSN1 component of MIS12 kinetochore complex)
- MIER3 (MIER family member 3)
- KIAA1328 (KIAA1328)
- DHODH (dihydroorotate dehydrogenase (quinone))
- QPCTL (glutaminyl-peptide cyclotransferase like)
- MRNIP (MRN complex interacting protein)
- SNRPD3 (small nuclear ribonucleoprotein D3 polypeptide)
- ZNF681 (zinc finger protein 681)
- ASXL2 (ASXL transcriptional regulator 2)
- CDH7 (cadherin 7)
- SCNM1 (sodium channel modifier 1)
- ZNF460 (zinc finger protein 460)
- FOLR1 (folate receptor alpha)
- GPBP1 (GC-rich promoter binding protein 1)
- STK38 (serine/threonine kinase 38)
- CAMLG (calcium modulating ligand)
- ANKRD40 (ankyrin repeat domain 40)
- DHDDS (dehydrodolichyl diphosphate synthase subunit)
- ZNF117 (zinc finger protein 117)
- ZNF641 (zinc finger protein 641)
- ATP6AP1 (ATPase H+ transporting accessory protein 1)
- ZNF749 (zinc finger protein 749)
- ARL10 (ARF like GTPase 10)
- SLC27A1 (solute carrier family 27 member 1)
- SLC60A1 (solute carrier family 60 member 1)
- SFT2D2 (SFT2 domain containing 2)
- ZNF708 (zinc finger protein 708)
- AGBL5 (AGBL carboxypeptidase 5)
- MICOS10 (mitochondrial contact site and cristae organizing system subunit 10)
- ZMYM1 (zinc finger MYM-type containing 1)
- TNFRSF13C (TNF receptor superfamily member 13C)
- LLGL1 (LLGL scribble cell polarity complex component 1)
- CLCC1 (chloride channel CLIC like 1)
- SPAST (spastin)
- ZNF17 (zinc finger protein 17)
- CEP104 (centrosomal protein 104)
- MYADM (myeloid associated differentiation marker)
- TMPRSS12 (transmembrane serine protease 12)
- GARIN1A (golgi associated RAB2 interactor 1A)
- CACNG8 (calcium voltage-gated channel auxiliary subunit gamma 8)
- GP5 (glycoprotein V platelet)
- TES (testin LIM domain protein)
- ADIPOQ (adiponectin, C1Q and collagen domain containing)
- FBXO45 (F-box protein 45)
- YME1L1 (YME1 like 1 ATPase)
- C3 (complement C3)
- TMEM120B (transmembrane protein 120B)
- RAB33B (RAB33B, member RAS oncogene family)
- MED16 (mediator complex subunit 16)
- NDUFS5 (NADH:ubiquinone oxidoreductase subunit S5)
- GPKOW (G-patch domain and KOW motifs)
- FYTTD1 (forty-two-three domain containing 1)
- COX18 (cytochrome c oxidase assembly factor COX18)
- GAPVD1 (GTPase activating protein and VPS9 domains 1)
- MOCS3 (molybdenum cofactor synthesis 3)
- ZNF548 (zinc finger protein 548)
- PNMA2 (PNMA family member 2)
- SYTL3 (synaptotagmin like 3)
- PJVK (pejvakin)
- ZNF417 (zinc finger protein 417)
- GEMIN4 (gem nuclear organelle associated protein 4)
- PIGR (polymeric immunoglobulin receptor)
- MANSC1 (MANSC domain containing 1)
- EPG5 (ectopic P-granules 5 autophagy tethering factor)
- AGXT2 (alanine--glyoxylate aminotransferase 2)
- RAB4A (RAB4A, member RAS oncogene family)
- EVI5 (ecotropic viral integration site 5)
- C11orf58 (chromosome 11 open reading frame 58)

Weak evidence from HITS-CLIP, PMID 23706177 (21):
- ARL8B (ARF like GTPase 8B)
- BRI3BP (BRI3 binding protein)
- COX6B1 (cytochrome c oxidase subunit 6B1)
- DUSP19 (dual specificity phosphatase 19)
- EIF4A3 (eukaryotic translation initiation factor 4A3)
- EXOSC2 (exosome component 2)
- F2RL2 (coagulation factor II thrombin receptor like 2)
- IBA57 (iron-sulfur cluster assembly factor IBA57)
- IKZF3 (IKAROS family zinc finger 3)
- INTS7 (integrator complex subunit 7)
- ITGA3 (integrin subunit alpha 3)
- KAT7 (lysine acetyltransferase 7)
- PHACTR4 (phosphatase and actin regulator 4)
- PLEKHB2 (pleckstrin homology domain containing B2)
- PRIM2 (DNA primase subunit 2)
- PRXL2C (peroxiredoxin like 2C)
- SAR1A (secretion associated Ras related GTPase 1A)
- SLC11A2 (solute carrier family 11 member 2)
- SMS (spermine synthase)
- TRMT9B (tRNA methyltransferase 9B (putative))
- ZNF573 (zinc finger protein 573)

Weak evidence from HITS-CLIP, PMID 23824327 (197):
ABI2, ACAA2, ACAP2, AFG2A, AGAP9, AHR, AKIP1, ANGPT4, ANKFY1, APOBEC3F, AQP6, ARMH3, ARSK, ATF6, ATL3, ATP1B4, ATP6V1A, BPNT1, CAPN7, CAPZB, CBY3, CCDC77, CCL22, CCNF, CD3D,
CDKAL1, CEP43, CEP97, CERT1, CHMP1B, CHORDC1, CLEC7A, CLSTN1, COXFA4P1, CPM, CPSF2, CRCP, CRIPT, CRKL, CRTAP, CSTF1, DESI1, DNAJC10, DNAL1, DOCK7, DSEL, EBNA1BP2, EHD2, ERCC6L2, EXTL3,
FAT3, FBXW8, FOSL2, FRRS1, GCNT4, GGCX, GLP2R, GPC4, HECTD3, HINT1, HOOK3, HSD17B12, IGF1, IGSF6, ING1, ITGB3, KIAA1210, KIF1C, KLHL21, KLHL26, KLLN, LINC00598, LONRF2, LRIG2, LRRC47,
LYSET, MACF1, MARCHF6, MBL2, MCF2L2, MMAB, MOB1B, MRO, MRPS16, MSRB2, MTMR10, MYH9, NANOS1, NAV1, NDUFA7, NHLRC2, NKRF, NPR1, NUDT19, NUP155, NUP43, OSBPL10, OSBPL2, PAPOLA, PAQR5,
PCDHB11, PCNP, PDE7A, PGAM5, PLCE1, PLD6, PLEKHA1, PLEKHH1, PMPCA, POLR2J3, POLR3D, POLR3K, POPDC1, PPEF2, PPM1D, PPM1L, PPTC7, PRECSIT, PRICKLE1, PRRG4, PTRH2, RAB36, RAP2B, RASSF9, RBBP4,
RBMS2, RFTN2, RHOF, RMDN1, RNF24, RPH3AL, RPL7L1, RRAD, SCD5, SCUBE3, SGTB, SLC10A6, SLC16A4, SLC19A3, SLC1A2, SLC25A34, SLC29A4, SLC38A7, SLFN12L, SMAD9, SNRPD1, SNX1, SSR1, SSR3, STK4,
STRIP2, SYNJ2, TASOR, TBC1D19, TESMIN, THAP5, TIAL1, TIMM50, TLN1, TMEM91, TMPRSS11BNL, TMTC1, TNS4, TOR1AIP2, TOX4, TRAF3IP2, TRIM13, TRIM65, TRIM66, TRUB2, TTC39B, TTC9C, UBE2D4, UBXN2B, ULBP3,
UPK3BL1, UQCRQ, WDR55, WDR75, WHAMM, WIZ, WWTR1, XKR4, ZKSCAN3, ZNF124, ZNF264, ZNF280C, ZNF284, ZNF324B, ZNF451, ZNF500, ZNF607, ZNF665, ZNF701, ZNF770, ZNF878, ZSCAN29

Weak evidence from HITS-CLIP, PMID 24906430 (1):
UBLCP1

Weak evidence from HITS-CLIP, PMID 27418678 (11):
ARL5C SHISA2 MATN3 TVP23C RAB21 SOX6 CERS4 MAPKAPK5 TRAPPC2 RBM43 NRIP3

Weak evidence from PAR-CLIP, PMID 20371350 (17):
SUSD1, PLAGL2, ETV3, DNAJC24, EXOC8, ARPC3, ZBTB37, GCFC2, TRIB1, SLC35E2A, IQSEC3, ONECUT3, GPRC5C, TFIP11, HES6, DNAH10OS, TPCN2

Weak evidence from PAR-CLIP, PMID 21572407 (7):
KLF8, SPTLC2, BMP3, C19orf47, LY6G5B, TJAP1, TMEM33

Weak evidence from PAR-CLIP, PMID 22012620 (5):
- RPRD2 (regulation of nuclear pre-mRNA domain containing 2)
- PHC1 (polyhomeotic homolog 1)
- DYRK2 (dual specificity tyrosine phosphorylation regulated kinase 2)
- CRIPTO3 (cripto, EGF-CFC family member 3)
- MBOAT2 (membrane bound glycerophospholipid O-acyltransferase 2)

Weak evidence from PAR-CLIP, PMID 22100165 (4):
- ZNF491 (zinc finger protein 491)
- BEST3 (bestrophin 3)
- RAD51B (RAD51 paralog B)
- AQR (aquarius intron-binding spliceosomal factor)

Weak evidence from PAR-CLIP, PMID 23446348 (41):
ADAMTS4, ALG10B, ARL5B, CEP20, DFFA, DNAH17, DNAJC8, DUSP28, ESCO2, FBXW2, FTO, GHITM, GNG4, IRAK3, LSG1, MED28, METTL14, NCKIPSD, NKAP, NRF1, PDGFRA, PRKAR2A, RAD51, RPP30, RRP7A,
SF3B3, SLC25A45, SUGT1, SUMF2, TMEM11, TMEM167A, TMEM41B, TNRC6A, UBXN2A, XIAP, ZCCHC8, ZFAND4, ZNF250, ZNF70, ZNF703, ZNF860

Weak evidence from PAR-CLIP, PMID 23592263 (97):
ACADL, ADA2, ADAR, B3GALT5, BAK1, BTF3L4, CES3, CIAPIN1, CLSPN, COL5A1, CRISPLD2, CRLF3, CTDNEP1, CTNND1, CYP20A1, CYP2W1, DDX19A, DHX40, DISC1, DPH2, DPM2, EPHB2, FADS6, FBXL18, FEM1A,
GCDH, GIGYF1, HAUS3, HAVCR2, HNRNPUL1, HOXC4, KANSL1, KBTBD12, KHSRP, KLHDC8A, LAX1, LRRC20, MAT2A, MAZ, MBD6, MIGA2, MLLT1, MORN4, MPLKIP, MRPL12, MYH11, NCOR2, NOA1, OPA3, OTULINL,
PDE7B, PFKFB3, PGAM4, PGM2L1, PHAX, PHF12, PIM3, PITPNA, PLXND1, PNPLA6, QDPR, RAB2B, RARA, RBM8A, RFT1, SACK1B, SCAMP4, SERAC1, SIGLEC14, SIPA1, SLC35F6, SLC7A5, SRRD, SSBP2, TANGO2,
TBXA2R, TLCD2, TM6SF2, TMEM184C, TMEM209, TMEM239, TMEM63C, TOMM20, TSPYL4, TTLL1, TTLL9, UBE2B, UST, WNT7B, XRCC6, YAE1, ZFP69B, ZNF317, ZNF394, ZNF490, ZNF557, ZNF584

Weak evidence from PAR-CLIP, PMID 24398324 (3):
- H2BC5 (H2B clustered histone 5)
- KRT8 (keratin 8)
- SNTN (sentan, cilia apical structure protein)

Weak evidence from PAR-CLIP, PMID 26701625 (67):
ALDOA, TCTN2, TSKU, PEAK1, BCL2L1, PELP1, BICDL1, AHDC1, NCEH1, SPEM1, PSME3, NACC1, SLC5A5, MYO18A, KLHL36, ZBTB3, FURIN, KCNK5, FAHD1, YY1, CLEC17A, ULK2, C17orf75, CDCP1, NTSR1,
ADRM1, ZNF726, EIF1AD, NPTXR, KLC2, CRY2, DUSP4, MICB, MYPN, RPAP1, HMGA1, TGFBR3L, PLCD3, MICOS10-NBL1, TERF1, IP6K1, CDKN1A, SUPT7L, SMC1A, SART3, PHC2, GEN1, AGAP1, ZNF560, CSNK1D,
PCCB, ZNF587, GPRC5A, CHST1, PGAM1, YWHAZ, RAB1B, SETD7, GTF3C1, PGBD4, NBL1, PPP2R1A, TRMU, RNF187, KDM2A, KLHDC10, C11orf98

Weak evidence from PAR-CLIP, PMID 27292025 (88):
ABCG8, ASPA, BCL10, BKGD, C6orf132, CDC42EP4, CDR1, CGNL1, CNBP, CRPPA, CYP51A1, CYTH2, DMKN, DNTTIP2, EEF2K, ESF1, FAM151B, FAM241A, FBXO48, FDXACB1, FOXK1, FOXP4, GCNT3, GINM1, GIPC1,
GNAI3, GNPTG, HEXA, HOMEZ, IGSF8, INTS13, LRRC3C, MDM2, MRPS23, MSMO1, MYOM2, NFAT5, NOL9, NPC1L1, OCIAD2, PDZD8, PLEKHG3, POTEG, POTEM, PPFIBP1, PPP1R12B, PPP1R3G, PRR5-ARHGAP8, PTK6, RAB5B,
RANBP6, RASA4, RDH10, REEP3, RESF1, RIF1, RPL18A, S1PR2, SCO1, SCRG1, SENP5, SERTAD1, SP140L, SPATA2, SRSF7, STX3, STYX, TCF23, TGS1, TMED10, TNNI1, TRAPPC2B, TRIM72, TRMO, TTL,
TXNDC16, TYRO3, USP6NL, VPS53, WFDC8, XTBD1, YES1, YPEL2, YWHAB, ZNF329, ZNF713, ZNF790, ZSCAN22

microRNA: hsa-miR-3689b-3p
